Polypeptide chain elongation in Shewanella sp. (strain MR-7)

Class: Protein biosynthesis

Member: Elongation factor P, gene efp (Shewmr7_1937), UniProt Q0HVC9
  Location: Cytoplasm
  Function: Involved in peptide bond synthesis. Stimulates efficient translation and peptide-bond synthesis on native or reconstituted 70S ribosomes in vitro. Probably functions indirectly by altering the affinity of the ribosome for aminoacyl-tRNA, thus increasing their reactivity as acceptors for peptidyl transferase.
  Evidence for the pathway: by sequence model
